Exopolysaccharide biosynthesis in Salmonella typhimurium (strain LT2 / SGSC1412 / ATCC 700720)

Class: Glycan metabolism

Member: Putative polysaccharide export protein wza, gene wza (STM2118), UniProt Q8ZNQ9
  Location: Cell outer membrane; Multi-pass membrane protein
  Function: Probably involved in the export of the extracellular polysaccharide colanic acid from the cell to medium.
Member: Low molecular weight protein-tyrosine-phosphatase Wzb, gene wzb (STM2117), UniProt Q9F7B2, EC 3.1.3.48
  O-phospho-L-tyrosyl-[protein] + H2O = L-tyrosyl-[protein] + phosphate [RHEA:10684]
  Function: Dephosphorylates Wzc. Required for the extracellular polysaccharide colanic acid synthesis. Probably involved in the export of colanic acid from the cell to medium. Involved in protection of cells against contact-dependent growth inhibition (CDI).
Member: Tyrosine-protein kinase wzc, gene wzc (STM2116), UniProt Q9F7B1, EC 2.7.10.-
  L-tyrosyl-[protein] + ATP = O-phospho-L-tyrosyl-[protein] + ADP + H(+) [RHEA:10596]
  Regulation: Dephosphorylated and activated by wzb.
  Location: Cell inner membrane; Multi-pass membrane protein
  Function: Required for the extracellular polysaccharide colanic acid synthesis. The autophosphorylated form is inactive. Probably involved in the export of colanic acid from the cell to medium (By similarity).
